Category: Adaptor complexes medium subunit
Organism: Homo sapiens
Source: UniProt family, family

Members (8):
- AP1M1, AP1M2, AP2M1, AP3M1, AP3M2, AP4M1, AP5M1, ARCN1